Pathway: fatty acid biosynthesis
Organism: Chlorobaculum tepidum (strain ATCC 49652 / DSM 12025 / NBRC 103806 / TLS) (Chlorobium tepidum)

Class: Lipid metabolism

Member: Acyl carrier protein, gene acpP (CT2117), UniProt Q8KAN9
  Location: Cytoplasm
  Function: Carrier of the growing fatty acid chain in fatty acid biosynthesis.
  Evidence for the pathway: by sequence model
Member: Beta-ketoacyl-[acyl-carrier-protein] synthase III, gene fabH (CT2114), UniProt Q8KAP2, EC 2.3.1.180
  malonyl-[ACP] + acetyl-CoA + H(+) = 3-oxobutanoyl-[ACP] + CO2 + CoA [RHEA:12080]
  Location: Cytoplasm
  Evidence for the pathway: by sequence model
